OSBP
Organism: Homo sapiens

Complexes listed under this subunit:
OSBP x4 [PDB; PDB:7v62]
VAPA-OSBP complex: OSBP, VAPA [ComplexPortal, PDB; PMID 24209621, 14755292, 12023275; PDB:2rr3]